# hsa-miR-3934-3p

Organism: Homo sapiens
Source: miRTarBase
Content: experimentally tested microRNA to target interactions; genes are those of the organism named

Weak evidence from HITS-CLIP, PMID 19536157 (3):
STK4, SUSD2, POLL

Weak evidence from HITS-CLIP, PMID 21572407 (4):
ANKRD36, GPR155, RNF216, THAP6

Weak evidence from HITS-CLIP, PMID 23313552 (4):
- PTBP1 (polypyrimidine tract binding protein 1)
- SMC1A (structural maintenance of chromosomes 1A)
- CREB3L2 (cAMP responsive element binding protein 3 like 2)
- RPP25 (ribonuclease P/MRP subunit p25)

Weak evidence from HITS-CLIP, PMID 23706177 (2):
C1orf210, FLG2

Weak evidence from HITS-CLIP, PMID 23824327 (19):
- SPRING1 (SREBF pathway regulator in golgi 1)
- STK40 (serine/threonine kinase 40)
- TMEM154 (transmembrane protein 154)
- DNAJC16 (DnaJ heat shock protein family (Hsp40) member C16)
- OSBPL10 (oxysterol binding protein like 10)
- TNPO3 (transportin 3)
- ABI2 (abl interactor 2)
- ATAD3C (ATPase family AAA domain containing 3C)
- ZFP69B (ZFP69 zinc finger protein B)
- CLSTN1 (calsyntenin 1)
- HTR1F (5-hydroxytryptamine receptor 1F)
- CCDC80 (coiled-coil domain containing 80)
- RDX (radixin)
- FBXO2 (F-box protein 2)
- CIMIP2B (ciliary microtubule inner protein 2B)
- MRPL51 (mitochondrial ribosomal protein L51)
- AFG2A (AAA ATPase AFG2A)
- FAM227A (family with sequence similarity 227 member A)
- ESD (esterase D)

Weak evidence from HITS-CLIP, PMID 28735896 (1):
- AMFR (autocrine motility factor receptor)

Weak evidence from PAR-CLIP, PMID 20371350 (2):
- MRPL12 (mitochondrial ribosomal protein L12)
- SURF4 (surfeit 4)

Weak evidence from PAR-CLIP, PMID 21572407 (7):
- GDF11 (growth differentiation factor 11)
- PGAM4 (phosphoglycerate mutase family member 4)
- PPM1L (protein phosphatase, Mg2+/Mn2+ dependent 1L)
- SLC30A5 (solute carrier family 30 member 5)
- TMEM101 (transmembrane protein 101)
- EPHA7 (EPH receptor A7)
- GIGYF1 (GRB10 interacting GYF protein 1)

Weak evidence from PAR-CLIP, PMID 22012620 (7):
- ABCF1 (ATP binding cassette subfamily F member 1)
- JADE1 (jade family PHD finger 1)
- PLAG1 (PLAG1 zinc finger)
- ANKRD50 (ankyrin repeat domain 50)
- PLSCR4 (phospholipid scramblase 4)
- NUP58 (nucleoporin 58)
- PARVB (parvin beta)

Weak evidence from PAR-CLIP, PMID 22100165 (2):
- POLDIP2 (DNA polymerase delta interacting protein 2)
- UBE2D3 (ubiquitin conjugating enzyme E2 D3)

Weak evidence from PAR-CLIP, PMID 22291592 (2):
- ELP3 (elongator acetyltransferase complex subunit 3)
- ZNF704 (zinc finger protein 704)

Weak evidence from PAR-CLIP, PMID 23446348 (3):
- MYO5A (myosin VA)
- NAA15 (N-alpha-acetyltransferase 15, NatA auxiliary subunit)
- CAMSAP2 (calmodulin regulated spectrin associated protein family member 2)

Weak evidence from PAR-CLIP, PMID 23592263 (23):
TNRC6A, DDN, SP100, BCL3, PISD, TMEM50A, SETX, SUPT16H, NRBP1, RMI1, BTG2, ATXN7L3B, PIM3, CABP4, TBPL1, ZIC5, PAGR1, TSR1, SRCIN1, PPP1R16B, TOR2A, GBA2, MARCKSL1

Weak evidence from PAR-CLIP, PMID 24398324 (2):
S100A11, FBXL5

Weak evidence from PAR-CLIP, PMID 26701625 (10):
- APOBEC3C (apolipoprotein B mRNA editing enzyme catalytic subunit 3C)
- CHD4 (chromodomain helicase DNA binding protein 4)
- INAFM1 (InaF motif containing 1)
- MAP2K7 (mitogen-activated protein kinase kinase 7)
- NANP (N-acetylneuraminic acid phosphatase)
- NUCKS1 (nuclear casein kinase and cyclin dependent kinase substrate 1)
- PKMYT1 (protein kinase, membrane associated tyrosine/threonine 1)
- RPL7L1 (ribosomal protein L7 like 1)
- SLC7A5 (solute carrier family 7 member 5)
- ZNF516 (zinc finger protein 516)

Weak evidence from PAR-CLIP, PMID 27292025 (2):
- LGALS3BP (galectin 3 binding protein)
- RFLNB (refilin B)
